Operon: pflDC
Species: Escherichia coli K-12 MG1655
Database: RegulonDB 14.5
Location: 4143995-4147136, forward strand
Promoter sequences: the transcription start is the capital letter

Genes in order:
1. pflD (b3951): putative formate acetyltransferase 2
2. pflC (b3952): putative pyruvate formate-lyase 2 activating enzyme PflC

Transcription units:
- pflD, pflC. Unrated evidence.
